A drug

Properties:
Formula: C3232H5032N864O979S41
Exact mass: 72923.9078
Mol weight: 72970.49
Type: Peptide Modified peptide
Sequence: HGEGTFTSDV SSYLEGQAAK EFIAWLVKGR HGEGTFTSDV SSYLEGQAAK EFIAWLVKGR DAHKSEVAHR FKDLGEENFK ALVLIAFAQY LQQCPFEDHV KLVNEVTEFA KTCVADESAE NCDKSLHTLF GDKLCTVATL RETYGEMADC CAKQEPERNE CFLQHKDDNP NLPRLVRPEV DVMCTAFHDN EETFLKKYLY EIARRHPYFY APELLFFAKR YKAAFTECCQ AADKAACLLP KLDELRDEGK ASSAKQRLKC ASLQKFGERA FKAWAVARLS QRFPKAEFAE VSKLVTDLTK VHTECCHGDL LECADDRADL AKYICENQDS ISSKLKECCE KPLLEKSHCI AEVENDEMPA DLPSLAADFV ESKDVCKNYA EAKDVFLGMF LYEYARRHPD YSVVLLLRLA KTYETTLEKC CAAADPHECY AKVFDEFKPL VEEPQNLIKQ NCELFEQLGE YKFQNALLVR YTKKVPQVST PTLVEVSRNL GKVGSKCCKH PEAKRMPCAE DYLSVVLNQL CVLHEKTPVS DRVTKCCTES LVNRRPCFSA LEVDETYVPK EFNAETFTFH ADICTLSEKE RQIKKQTALV ELVKHKPKAT KEQLKAVMDD FAAFVEKCCK ADDKETCFAE EGKKLVAASQ AALGL (Disulfide bridge: 113-122, 135-151, 150-161, 184-229, 228-237, 260-306, 305-313, 325-339, 338-349, 376-421, 420-429-, 452-498, 497-508, 521-537, 536-547, 574-619, 618-627)

Efficacy:
Antidiabetic, Glucagon-like peptide 1 (GLP-1) receptor agonist

Diseases:
Type 2 diabetes mellitus

Targets:
GLP1R

Pathways of the targets:
Neuroactive ligand-receptor interaction (hsa04080)
Insulin secretion (hsa04911)

Class:
Antidiabetic agent
DG02044  Hypoglycemic agent
DG01493  GLP-1 receptor agonist

This drug is Albiglutide (USAN).
KEGG drug D08843
Also called: Albiglutide (genetical recombination) (JAN); Tanzeum (TN)

Classification:
Anatomical Therapeutic Chemical (ATC) classification > A ALIMENTARY TRACT AND METABOLISM > A10 DRUGS USED IN DIABETES > A10B BLOOD GLUCOSE LOWERING DRUGS, EXCL. INSULINS > A10BJ Glucagon-like peptide-1 (GLP-1) analogues > A10BJ04 Albiglutide
USP drug classification > Blood Glucose Regulators > Antidiabetic Agents > GLP-1 Receptor Agonist > Albiglutide
USP drug classification > Kidney Agents > GLP-1 Receptor Agonist > Albiglutide
Drug groups > Antidiabetic agent > DG02044  Hypoglycemic agent > DG01493  GLP-1 receptor agonist
Target-based classification of drugs > G Protein-coupled receptors > Secretin receptor family > Glucagon > GLP1R
New drug approvals in the USA [br08319.html] > New molecular entities and new therapeutic biological products
New drug approvals in Europe [br08329.html] > European public assessment reports (EPAR) authorised medicine
New drug approvals in the USA, Europe and Japan [br08328.html] > Approval dates by FDA, EMA and PMDA

Comment:
GLP-1 analog - Albumin conjugate
ATC code: A10BJ04

Cross-references:
CAS: 782500-75-8
PubChem: 96025526
» Japanese version   » Back
